Possible Homo sapiens genes, matched automatically to the figure's text: CPD, HMBS, UROS, UROD, SHD

Caption: Formation of uroporphyrinogen III (UPG III) and the branching of the heme b biosynthesis. In nature, the pathway from 5-aminolevulinic acid (5-ALA) to UPG III is a highly conserved three-enzyme cascade. UPG III is decarboxylated by uroporphyrinogen III decarboxylase to form coproporphyrinogen III (CPG III), a reaction shared by the protoporphyrin-dependent (PPD) and coproporphyrin-dependent (CPD) pathways. In the siroheme-dependent (SHD) pathway, the C2 and C7 positions of UPG III are methylated by the SAM-dependent uroporphyrinogen III methyltransferase (SumT) to generate precorrin-2.
Paper: Microbial Synthesis of Heme b: Biosynthetic Pathways, Current Strategies, Detection, and Future Prospects. Qiuyu Yang, et al. Molecules. 2023 Apr;28(8). PMC10144233, F2
Pathway figure: Formation of uroporphyrinogen III (UPG III) and the branching of the heme b biosynthesis
